RAC-alpha serine/threonine-protein kinase (gene AKT1, UniProt P31750, HMDBP13418); also called AKT1 kinase, Protein kinase B, Protein kinase B alpha, Proto-oncogene c-Akt, RAC-PK-alpha, Thymoma viral proto-oncogene, PKB, PKB alpha

Organism: Mus musculus
EC: 2.7.11.1
Specific function: AKT1 is one of 3 closely related serine/threonine-protein kinases (AKT1, AKT2 and AKT3) called the AKT kinase, and which regulate many processes including metabolism, proliferation, cell survival, growth and angiogenesis. This is mediated through serine and/or threonine phosphorylation of a range of downstream substrates. Over 100 substrate candidates have been reported so far, but for most of them, no isoform specificity has been reported (PubMed:11882383, PubMed:21620960, PubMed:21432781). AKT is responsible of the regulation of glucose uptake by mediating insulin-induced translocation of the SLC2A4/GLUT4 glucose transporter to the cell surface (PubMed:9415393). Phosphorylation of PTPN1 at 'Ser-50' negatively modulates its phosphatase activity preventing dephosphorylation of the insulin receptor and the attenuation of insulin signaling (PubMed:11579209). Phosphorylation of TBC1D4 triggers the binding of this effector to inhibitory 14-3-3 proteins, which is required for insulin-stimulated glucose transport (PubMed:11994271). AKT regulates also the storage of glucose in the form of glycogen by phosphorylating GSK3A at 'Ser-21' and GSK3B at 'Ser-9', resulting in inhibition of its kinase activity (PubMed:22057101). Phosphorylation of GSK3 isoforms by AKT is also thought to be one mechanism by which cell proliferation is driven (PubMed:22057101). AKT regulates also cell survival via the phosphorylation of MAP3K5 (apoptosis signal-related kinase). Phosphorylation of 'Ser-83' decreases MAP3K5 kinase activity stimulated by oxidative stress and thereby prevents apoptosis. AKT mediates insulin-stimulated protein synthesis by phosphorylating TSC2 at 'Ser-939' and 'Thr-1462', thereby activating mTORC1 signaling and leading to both phosphorylation of 4E-BP1 and in activation of RPS6KB1. AKT is involved in the phosphorylation of members of the FOXO factors (Forkhead family of transcription factors), leading to binding of 14-3-3 proteins and cytoplasmic localization. In particular, FOXO1 is phosphorylated at 'Thr-24', 'Ser-256' and 'Ser-319'. FOXO3 and FOXO4 are phosphorylated on equivalent sites. AKT has an important role in the regulation of NF-kappa-B-dependent gene transcription and positively regulates the activity of CREB1 (cyclic AMP (cAMP)-response element binding protein). The phosphorylation of CREB1 induces the binding of accessory proteins that are necessary for the transcription of pro-survival genes such as BCL2 and MCL1 (By similarity). AKT phosphorylates 'Ser-454' on ATP citrate lyase (ACLY), thereby potentially regulating ACLY activity and fatty acid synthesis (By similarity). Activates the 3B isoform of cyclic nucleotide phosphodiesterase (PDE3B) via phosphorylation of 'Ser-273', resulting in reduced cyclic AMP levels and inhibition of lipolysis (PubMed:10454575). Phosphorylates PIKFYVE on 'Ser-318', which results in increased PI(3)P-5 activity (By similarity). The Rho GTPase-activating protein DLC1 is another substrate and its phosphorylation is implicated in the regulation cell proliferation and cell growth (By similarity). AKT plays a role as key modulator of the AKT-mTOR signaling pathway controlling the tempo of the process of newborn neurons integration during adult neurogenesis, including correct neuron positioning, dendritic development and synapse formation (PubMed:19778506). Signals downstream of phosphatidylinositol 3-kinase (PI(3)K) to mediate the effects of various growth factors such as platelet-derived growth factor (PDGF), epidermal growth factor (EGF), insulin and insulin-like growth factor I (IGF-I) (PubMed:11282895, PubMed:18288188). AKT mediates the antiapoptotic effects of IGF-I (PubMed:11282895). Essential for the SPATA13-mediated regulation of cell migration and adhesion assembly and disassembly (By similarity). May be involved in the regulation of the placental development (PubMed:12783884). Phosphorylates STK4/MST1 at 'Thr-120' and 'Thr-387' leading to inhibition of its: kinase activity, nuclear translocation, autophosphorylation and ability to phosphorylate FOXO3. Phosphorylates STK3/MST2 at 'Thr-117' and 'Thr-384' leading to inhibition of its: cleavage, kinase activity, autophosphorylation at Thr-180, binding to RASSF1 and nuclear translocation. Phosphorylates SRPK2 and enhances its kinase activity towards SRSF2 and ACIN1 and promotes its nuclear translocation. Phosphorylates RAF1 at 'Ser-259' and negatively regulates its activity. Phosphorylation of BAD stimulates its pro-apoptotic activity. Phosphorylates KAT6A at 'Thr-369' and this phosphorylation inhibits the interaction of KAT6A with PML and negatively regulates its acetylation activity towards p53/TP53. Phosphorylates palladin (PALLD), modulating cytoskeletal organization and cell motility. Phosphorylates prohibitin (PHB), playing an important role in cell metabolism and proliferation. Phosphorylates CDKN1A, for which phosphorylation at 'Thr-145' induces its release from CDK2 and cytoplasmic relocalization. These recent findings indicate that the AKT1 isoform has a more specific role in cell motility and proliferation. Phosphorylates CLK2 thereby controlling cell survival to ionizing radiation (By similarity). Phosphorylates PCK1 at 'Ser-90', reducing the binding affinity of PCK1 to oxaloacetate and changing PCK1 into an atypical protein kinase activity using GTP as donor (By similarity). Also acts as an activator of TMEM175 potassium channel activity in response to growth factors: forms the lysoK(GF) complex together with TMEM175 and acts by promoting TMEM175 channel activation, independently of its protein kinase activity (PubMed:32228865).
Domains: PH (PF00169), Pkinase (PF00069), Pkinase_C (PF00433)

Pathways:
Acute myeloid leukemia (map05221); Adipocytokine signaling pathway (map04920); Adrenergic signaling in cardiomyocytes (map04261); AGE-RAGE signaling pathway in diabetic complications (map04933); Alzheimer disease (map05010); AMPK signaling pathway (map04152); Apelin signaling pathway (map04371); Apoptosis (map04210); Autophagy - animal (map04140); B cell receptor signaling pathway (map04662); Breast cancer (map05224); C-type lectin receptor signaling pathway (map04625); cAMP signaling pathway (map04024); Carbohydrate digestion and absorption (map04973); Cellular senescence (map04218); Central carbon metabolism in cancer (map05230); cGMP-PKG signaling pathway (map04022); Chagas disease (map05142); Chemical carcinogenesis - reactive oxygen species (map05208); Chemical carcinogenesis - receptor activation (map05207); Chemokine signaling pathway (map04062); Choline metabolism in cancer (map05231); Cholinergic synapse (map04725); Chronic myeloid leukemia (map05220); Colorectal cancer (map05210); Diabetic cardiomyopathy (map05415); Dopaminergic synapse (map04728); EGFR tyrosine kinase inhibitor resistance (map01521); Endocrine resistance (map01522); Endometrial cancer (map05213); Epstein-Barr virus infection (map05169); ErbB signaling pathway (map04012); Estrogen signaling pathway (map04915); Fc epsilon RI signaling pathway (map04664); Fc gamma R-mediated phagocytosis (map04666); Fluid shear stress and atherosclerosis (map05418); Focal adhesion (map04510); FoxO signaling pathway (map04068); Gastric cancer (map05226); Glioma (map05214); Glucagon signaling pathway (map04922); GnRH secretion (map04929); Growth hormone synthesis, secretion and action (map04935); Hepatitis B (map05161); Hepatitis C (map05160); Hepatocellular carcinoma (map05225); Herpes simplex virus 1 infection (map05168); HIF-1 signaling pathway (map04066); Human cytomegalovirus infection (map05163); Human immunodeficiency virus 1 infection (map05170); Human papillomavirus infection (map05165); Human T-cell leukemia virus 1 infection (map05166); Influenza A (map05164); Insulin resistance (map04931); Insulin signaling pathway (map04910); JAK-STAT signaling pathway (map04630); Kaposi sarcoma-associated herpesvirus infection (map05167); Lipid and atherosclerosis (map05417); Longevity regulating pathway (map04211); Longevity regulating pathway - multiple species (map04213); MAPK signaling pathway (map04010); Measles (map05162); Melanoma (map05218); mTOR signaling pathway (map04150); Neurotrophin signaling pathway (map04722); Neutrophil extracellular trap formation (map04613); Non-alcoholic fatty liver disease (map04932); Non-small cell lung cancer (map05223); Osteoclast differentiation (map04380); Pancreatic cancer (map05212); PD-L1 expression and PD-1 checkpoint pathway in cancer (map05235); Phospholipase D signaling pathway (map04072); PI3K-Akt signaling pathway (map04151); Platelet activation (map04611); Platinum drug resistance (map01524); Progesterone-mediated oocyte maturation (map04914); Prolactin signaling pathway (map04917); Prostate cancer (map05215); Proteoglycans in cancer (map05205); Rap1 signaling pathway (map04015); Ras signaling pathway (map04014); Regulation of lipolysis in adipocytes (map04923); Relaxin signaling pathway (map04926); Renal cell carcinoma (map05211); Salmonella infection (map05132); Signaling pathways regulating pluripotency of stem cells (map04550); Small cell lung cancer (map05222); Sphingolipid signaling pathway (map04071); Spinocerebellar ataxia (map05017); T cell receptor signaling pathway (map04660); Thyroid hormone signaling pathway (map04919); TNF signaling pathway (map04668); Toll-like receptor signaling pathway (map04620); Toxoplasmosis (map05145); Tuberculosis (map05152); VEGF signaling pathway (map04370); Yersinia infection (map05135)

Associated metabolites:
Epidermal growth factor; Tempo

Gene Ontology:
Biological process: response to oxidative stress; cellular response to insulin stimulus; glycogen biosynthetic process; positive regulation of cell proliferation; regulation of translation; glucose homeostasis; positive regulation of cell growth; regulation of apoptotic process; aging; epidermal growth factor receptor signaling pathway; intracellular signal transduction; cellular response to prostaglandin E stimulus; positive regulation of apoptotic process; inflammatory response; positive regulation of nitric oxide biosynthetic process; glucose metabolic process; cellular response to cadmium ion; cellular response to reactive oxygen species; positive regulation of gene expression; response to DNA damage stimulus; response to organic substance; positive regulation of transcription, DNA-dependent; cellular response to granulocyte macrophage colony-stimulating factor stimulus; positive regulation of endothelial cell proliferation; signal transduction; translation; negative regulation of apoptotic process; cellular response to tumor necrosis factor; response to growth hormone stimulus; apoptotic mitochondrial changes; negative regulation of protein binding; positive regulation of fat cell differentiation; cellular response to growth factor stimulus; positive regulation of vasoconstriction; cytoskeleton organization; positive regulation of transcription from RNA polymerase II promoter; response to food; osteoblast differentiation; gene expression; negative regulation of cysteine-type endopeptidase activity involved in apoptotic process; negative regulation of intrinsic apoptotic signaling pathway; positive regulation of G1/S transition of mitotic cell cycle; regulation of protein localization; positive regulation of sequence-specific DNA binding transcription factor activity; regulation of cell migration; protein phosphorylation; negative regulation of JNK cascade; positive regulation of protein phosphorylation; protein kinase B signaling cascade; glycogen metabolic process; spinal cord development; negative regulation of release of cytochrome c from mitochondria; positive regulation of nitric-oxide synthase activity; carbohydrate transport; positive regulation of protein localization to cell surface; positive regulation of sodium ion transport; negative regulation of protein ubiquitination; positive regulation of proteasomal ubiquitin-dependent protein catabolic process; response to hormone stimulus; insulin receptor signaling pathway; labyrinthine layer blood vessel development; I-kappaB kinase/NF-kappaB cascade; cellular response to hypoxia; positive regulation of smooth muscle cell proliferation; positive regulation of glycogen biosynthetic process; cellular response to epidermal growth factor stimulus; cell projection organization; positive regulation of endothelial cell migration; germ cell development; negative regulation of gene expression; positive regulation of peptidyl-serine phosphorylation; positive regulation of glucose import; lipopolysaccharide-mediated signaling pathway; response to fluid shear stress; cellular response to organic cyclic compound; positive regulation of cellular protein metabolic process; cellular response to mechanical stimulus; cell migration involved in sprouting angiogenesis; positive regulation of glucose metabolic process; insulin-like growth factor receptor signaling pathway; positive regulation of blood vessel endothelial cell migration; regulation of glycogen biosynthetic process; protein import into nucleus; negative regulation of superoxide anion generation; phosphorylation; negative regulation of protein kinase activity; maternal placenta development; negative regulation of cell size; peptidyl-threonine phosphorylation; protein ubiquitination; peripheral nervous system myelin maintenance; peptidyl-serine phosphorylation; negative regulation of endopeptidase activity; cellular response to oxidised low-density lipoprotein particle stimulus; interleukin-18-mediated signaling pathway; regulation of neuron projection development; establishment of protein localization to mitochondrion; maintenance of protein location in mitochondrion; protein catabolic process; NIK/NF-kappaB signaling; cellular response to vascular endothelial growth factor stimulus; positive regulation of protein localization to plasma membrane; cellular response to nerve growth factor stimulus; negative regulation of autophagy; activation-induced cell death of T cells; cellular response to decreased oxygen levels; cellular response to peptide; execution phase of apoptosis; glycogen cell differentiation involved in embryonic placenta development; hyaluronan metabolic process; negative regulation of calcium import into the mitochondrion; negative regulation of fatty acid beta-oxidation; negative regulation of leukocyte cell-cell adhesion; negative regulation of long-chain fatty acid import across plasma membrane; negative regulation of lymphocyte migration; negative regulation of proteolysis; phosphatidylinositol 3-kinase signaling; positive regulation of cyclin-dependent protein serine/threonine kinase activity; positive regulation of endodeoxyribonuclease activity; positive regulation of fibroblast migration; positive regulation of I-kappaB phosphorylation; positive regulation of lipid biosynthetic process; positive regulation of mitochondrial membrane potential; positive regulation of organ growth; positive regulation of protein localization to nucleus; regulation of aerobic respiration; regulation of myelination; response to insulin-like growth factor stimulus; response to ischemia; response to UV-A; sphingosine-1-phosphate receptor signaling pathway; striated muscle cell differentiation
Cellular component: cytosol; cytoplasm; mitochondrion; plasma membrane; nucleus; microtubule cytoskeleton; nucleoplasm; spindle; cell-cell junction; vesicle; protein-containing complex; ciliary basal body
Molecular function: ATP binding; protein homodimerization activity; identical protein binding; calmodulin binding; protein kinase binding; protein kinase activity; enzyme binding; phosphatidylinositol-3,4,5-trisphosphate binding; protein phosphatase 2A binding; kinase activity; protein kinase C binding; protein serine kinase activity; protein serine/threonine kinase activity; protein threonine kinase activity; 14-3-3 protein binding; GTPase activating protein binding; nitric-oxide synthase regulator activity; phosphatidylinositol-3,4-bisphosphate binding; potassium channel activator activity; protein serine/threonine/tyrosine kinase activity

References:
PMID 15489334, PMID 16141072, PMID 10716693, PMID 11598301, PMID 11994271, PMID 15722337, PMID 11579209, PMID 21183079, PMID 19468303, PMID 17242355, PMID 8437858, PMID 12783884, PMID 9415393, PMID 10454575, PMID 11090077, PMID 11282895, PMID 12124386, PMID 15753085, PMID 16792529, PMID 18160256, PMID 18388859, PMID 18570920, PMID 18288188, PMID 19778506, PMID 20074525, PMID 21045808, PMID 20189988, PMID 20333297, PMID 21262971, PMID 22057101, PMID 11882383, PMID 21620960, PMID 21432781, PMID 24156551, PMID 23300339, PMID 32228865